N'-(3-bromo-4-hydroxybenzylidene)-2-(9-oxo-10(9H)-acridinyl)acetohydrazide
Homo sapiens, Comparative Toxicogenomics Database, MeSH C000594115

N'-(3-bromo-4-hydroxybenzylidene)-2-(9-oxo-10(9H)-acridinyl)acetohydrazide affects the localization of protein:
- MAPRE1, NUMA1 (PMID 24748653)

N'-(3-bromo-4-hydroxybenzylidene)-2-(9-oxo-10(9H)-acridinyl)acetohydrazide results in increased expression of protein:
- CCNB1 (PMID 24748653)

N'-(3-bromo-4-hydroxybenzylidene)-2-(9-oxo-10(9H)-acridinyl)acetohydrazide affects the cleavage of protein:
- PARP1 (PMID 24748653)

Interactions in context:
- 4-(4-(N-benzoylamino)anilino)-6-methoxy-7-(3-(1-morpholino)propoxy)quinazoline inhibits the reaction [N'-(3-bromo-4-hydroxybenzylidene)-2-(9-oxo-10(9H)-acridinyl)acetohydrazide results in increased expression of CCNB1 protein] (PMID 24748653)

Effects on cell and tissue processes:
- N'-(3-bromo-4-hydroxybenzylidene)-2-(9-oxo-10(9H)-acridinyl)acetohydrazide results in increased apoptotic process, in HeLa Cells (PMID 24748653)
- N'-(3-bromo-4-hydroxybenzylidene)-2-(9-oxo-10(9H)-acridinyl)acetohydrazide results in decreased centrosome cycle, in HeLa Cells (PMID 24748653)
- N'-(3-bromo-4-hydroxybenzylidene)-2-(9-oxo-10(9H)-acridinyl)acetohydrazide affects chromosome localization, in HeLa Cells (PMID 24748653)
- N'-(3-bromo-4-hydroxybenzylidene)-2-(9-oxo-10(9H)-acridinyl)acetohydrazide affects chromosome localization, in Lung, Cell Line, Tumor (PMID 24748653)
- N'-(3-bromo-4-hydroxybenzylidene)-2-(9-oxo-10(9H)-acridinyl)acetohydrazide affects mitotic spindle assembly, in HeLa Cells (PMID 24748653)
- N'-(3-bromo-4-hydroxybenzylidene)-2-(9-oxo-10(9H)-acridinyl)acetohydrazide affects mitotic spindle assembly, in Lung, Cell Line, Tumor (PMID 24748653)
- N'-(3-bromo-4-hydroxybenzylidene)-2-(9-oxo-10(9H)-acridinyl)acetohydrazide results in increased negative regulation of mitotic cell cycle, in HeLa Cells (PMID 24748653)
- N'-(3-bromo-4-hydroxybenzylidene)-2-(9-oxo-10(9H)-acridinyl)acetohydrazide results in increased negative regulation of mitotic cell cycle, in Lung, Cell Line, Tumor (PMID 24748653)
- N'-(3-bromo-4-hydroxybenzylidene)-2-(9-oxo-10(9H)-acridinyl)acetohydrazide results in increased negative regulation of mitotic cell cycle, in Bone and Bones, Cell Line, Tumor (PMID 24748653)
- N'-(3-bromo-4-hydroxybenzylidene)-2-(9-oxo-10(9H)-acridinyl)acetohydrazide affects regulation of microtubule cytoskeleton organization, in Lung, Cell Line, Tumor (PMID 24748653)
